Curated chemical-gene interactions, Comparative Toxicogenomics Database
Organism: Rattus norvegicus

Effects on cell and tissue processes:
- the compound results in increased cell death, in Kidney Tubules, Proximal (PMID 1987662)

Compound: oosporein (MeSH C008706)
